CETP
Organism: Homo sapiens
Identifier: P11597
Protein name: Cholesteryl ester transfer protein

Regulation collected from pathway and interaction resources:
- LPL (Lipoprotein lipase) activates CETP [HPRD, Wang; PMID 9374130]
- Signalling regulators without a cited paper, each inhibits CETP: APOC1 [KEGG]; APOF [Wang]
- Signalling regulators without a cited paper, each activates CETP: LDLRAP1 [Wang]
- NR1H3 (Oxysterols receptor LXR-alpha) induces transcription of CETP [ARACNe-GTEx, ExTRI, GEREDB, TRRUST, DoRothEA confidence D; PMID 10683381, 12470296, 18562803, 20494359]
- PPARA (Peroxisome proliferator-activated receptor alpha) induces transcription of CETP [GEREDB, TRRUST, DoRothEA confidence D; PMID 18481130, 19930639]
- SP1 (Transcription factor Sp1) inhibits (majority of sources) or activates CETP [ExTRI, RegNetwork, TFactS, TRED, TRRD, TRRUST, DoRothEA confidence A; PMID 10669650, 12730302]
- SP3 (Transcription factor Sp3) represses transcription of CETP [ExTRI, TRRUST, DoRothEA confidence D; PMID 10669650, 12730302]
- SREBF1 (Sterol regulatory element-binding protein 1) induces transcription of CETP [DoRothEA-A, ExTRI, GEREDB, HTRI, HTRIdb, NTNU.Curated, TFactS, TRRUST, DoRothEA confidence A; PMID 10393213, 9712863]
- FOXP3 (Forkhead box protein P3) regulates transcription of CETP [HTRIdb; PMID 20554955]
- NR2F2 (COUP transcription factor 2) induces transcription of CETP [ExTRI, TFe, DoRothEA confidence A; PMID 8530390]
- NR5A2 (Nuclear receptor subfamily 5 group A member 2) induces transcription of CETP [ExTRI, NTNU.Curated, TRRUST, DoRothEA confidence D; PMID 11331284]
- SREBF2 (Sterol regulatory element-binding protein 2) induces transcription of CETP [NTNU.Curated, TFactS, DoRothEA confidence D; PMID 10393213]
- YY1 (Transcriptional repressor protein YY1) induces transcription of CETP [DoRothEA-A, ExTRI, HTRI, HTRIdb, NTNU.Curated, TFactS, TRRUST, DoRothEA confidence A; PMID 10393213]
- Transcription factors without a cited paper, each regulates transcription of CETP: CEBPA [PAZAR, RegNetwork, TRED, DoRothEA confidence A]
- Small molecules without a cited paper, each acts on CETP: 2733526, 449171 [CancerDrugsDB]
- Binding partners, no direction known: APOA1 [HPRD, SPIKE; PMID 9305883, 16189514]; ARPC3 [HPRD, SPIKE; PMID 16169070]; EWSR1 [HPRD, SPIKE; PMID 16189514, 16713569]

Intercellular roles and location: ecm, extracellular, intracellular, secreted